conserved hypothetical protein (PA0318); also called hpcE

Organism: Pseudomonas aeruginosa PAO1
Location: Cytoplasmic
General function: metabolic process
Specific function: catalytic activity